Text mining of the figure suggests these Homo sapiens genes: KYNU, KMO, QPRT

Caption: The tryptophan metabolic pathways. Tryptophan (Trp) is catabolized via the serotonin pathway (over 2% of L-Trp), the kynurenine (KYN) pathway (more than 90% of L-Trp), and the gut microbial indole pyruvate pathway (over 5% of L-Trp). (a) In the KYN pathway, L-Trp is converted into several key metabolites, including N-formyl-L-kynurenine, KYN, kynurenic acid, anthranilic acid, 3-hydroxykynurenine, xanthurenic acid, 3-hydroxyanthranilic acid, quinolinic acid, picolinic acid, and nicotinamide adenine dinucleotide (NAD+). These conversions occur via the action of various enzymes: tryptophan 2,3-dioxygenase (TDO), indoleamine 2,3-dioxygenases (IDOs), kynurenine formamidase (KFA), kynurenine 3-monooxygenase (KMO), kynurenine aminotransferases (KATs), kynureninase (KYNU), 3-hydroxyanthranilate oxidase (3-HAO), quinolinate phosphoribosyl transferase (QPRT), nicotinamide mononucleotide adenylyltransferase (NMNAT), NAD synthetase, amino-β-carboxy-muconate-semialdehyde-decarboxylase (ACMSD), and 2-aminomuconic-6-semialdehyde dehydrogenase (AMSD). KYNA is also further metabolized by the gut microbiome, resulting in quinaldic acid and 8-hydroxyquinaldic acid, which may be dehydroxylated from xanthurenic acid [5,8,62]. Notably, the gut microbiota contributes to the KYN pathway [70]. (b) In the gut microbial indole pyruvate pathway, L-Trp metabolism occurs via four distinct pathways: the indoxyl sulfate pathway, the indole-3-acetamide (IAM) pathway, the tryptamine pathway, and the indole-3-propionic acid (IPA) pathway. In the indoxyl sulfate (INS) pathway, the rate-limiting enzyme is tryptophanase (TNA), which requires pyridoxal phosphate. It converts Trp to indole, which passes through the gut lining before being hydroxylated into 3-hydroxyindole (indoxyl), which is then converted to INS in the liver by p450 cytochrome and sulfonation [71]. The IAM pathway starts with tryptophan-2-monooxygenase (TMO), which converts Trp to IAM, which is then converted to indole-3-acetic acid (IAA) by indole-3-acetamide hydrolase (IaaH). IAA can then be metabolized into indole-3-aldehyde or decarboxylated into 3-methylindole (skatole) [72,73]. In the tryptamine pathway, tryptophan decarboxylase (TrD) converts Trp to tryptamine via amino acid decarboxylase (AAD), which is then converted into indole-3-acetaldehyde (IAAld). IAAld can be converted into IAA or reversibly into indole-3-ethanol (tryptophol) [74,75]. Finally, in the IPA pathway, aromatic amino acid aminotransferase (ArAT) converts Trp to indole-3-pyruvic acid, which yields indole-3-lactic acid by phenyllactate dehydrogenase (fldH), 3-indole acrylic acid by phenyllactate dehydratase (fldBC), and, eventually, indole 3-propionic acid by acyl-coenzyme A dehydrogenase (acdA) [75,76,77]. Black arrows: host pathway; white arrows: gut microbial pathway; yellow arrows: both host and microbial pathways; dashed arrow: intermediate metabolites catalyzed by three enzymes
Paper: Redefining Roles: A Paradigm Shift in Tryptophan–Kynurenine Metabolism for Innovative Clinical Applications. Masaru Tanaka, et al. Int J Mol Sci. 2024 Dec;25(23). PMC11640972, F2
Pathway figure: Tryptophan metabolic pathways
